Selenocysteinyl-tRNA(Sec) biosynthesis in Citrifermentans bemidjiense (strain ATCC BAA-1014 / DSM 16622 / JCM 12645 / Bem) (Geobacter bemidjiensis)

Class: Aminoacyl-tRNA biosynthesis

Sub-pathway: L-seryl-tRNA(Sec) from L-serine and tRNA(Sec)
Step 1 of 1: Serine--tRNA ligase, gene serS (Gbem_0108), UniProt B5E8F6, EC 6.1.1.11
  tRNA(Ser) + L-serine + ATP = L-seryl-tRNA(Ser) + AMP + diphosphate + H(+) [RHEA:12292]
  tRNA(Sec) + L-serine + ATP = L-seryl-tRNA(Sec) + AMP + diphosphate + H(+) [RHEA:42580]
  Location: Cytoplasm
  Function: Catalyzes the attachment of serine to tRNA(Ser). Is also able to aminoacylate tRNA(Sec) with serine, to form the misacylated tRNA L-seryl-tRNA(Sec), which will be further converted into selenocysteinyl-tRNA(Sec).
  Evidence for the pathway: by sequence model
